Reaction: NADH + H+ + 1,4-Naphthoquinone <-> NAD+ + Hydronaphthoquinone (SABIO-RK)

Arthrobacter nicotinovorans: nicotine blue oxidoreductase (EC 1.1.1.328), nboR (Q93NF6). Source: An NAD(P)H-nicotine blue oxidoreductase is part of the nicotine regulon and may protect Arthrobacter nicotinovorans from oxidative stress during nicotine catabolism (PMID 17293530).
  - H+ + 1,4-Naphthoquinone + NADH => NAD+ + Hydronaphthoquinone; cofactor Riboflavin-5-phosphate; recombinant; pH 7.1; concentration(NADH) 0.0002 M, concentration(unknown compound) 0.0015 mg/ml, concentration(1,4-Naphthoquinone) 5e-06 to 0.001 M, Km(1,4-Naphthoquinone) 6.25e-06 ± 1.44e-07 M, specific enz. activity 0.01222 ± 0.0002937 mol s^-1 g^-1, Vmax/Km(1,4-Naphthoquinone) 3.712 s^-1
Enterococcus faecalis: NADH peroxidase (EC 1.11.1.1), npr (P37062). Source: Quinone reductase reaction catalyzed by Streptococcus faecalis NADH peroxidase (PMID 7756294).
  - 1,4-Naphthoquinone + NADH + H+ => NAD+ + Hydronaphthoquinone; rate law Michaelis-Menten; pH 7.5, 25 °C; Km(1,4-Naphthoquinone) 1.3e-05 ± 3e-06 M, kcat 3.4 ± 0.3 s^-1, kcat/Km(1,4-Naphthoquinone) 2.7e+05 ± 4e+04 M^-1 s^-1
  - H+ + 1,4-Naphthoquinone + NADH => Hydronaphthoquinone + NAD+; rate law Michaelis-Menten; pH 4.8, 25 °C; concentration(1,4-Naphthoquinone) 0.0001 M, Km(1,4-Naphthoquinone) 1.2e-05 ± 3e-06 M
  - NADH + 1,4-Naphthoquinone + H+ => Hydronaphthoquinone + NAD+; inhibited by 3-Aminopyridine adenine dinucleotide; rate law Competitive inhibition; pH 5.5, 25 °C; Ki(3-Aminopyridine adenine dinucleotide) 3.6e-05 ± 8e-06 M